Pathway figure: An update on sphingosine-1-phosphate and other sphingolipid mediators
Paper: An update on sphingosine-1-phosphate and other sphingolipid mediators. Henrik Fyrst, et al. Nat Chem Biol. ;6(7):489-497. PMC3001344, F1

Caption: The de novo biosynthesis of sphingolipids initiates in the endoplasmic reticulum (ER) where serine palmitoyltransferase condenses L-serine and palmitoyl-CoA, generating 3-ketodihydrosphingosine (3-keto-DHS), which is rapidly reduced to form dihydrosphingosine (DHS). DHS is N-acylated to form dihydroceramide, which is further converted into ceramide by the introduction of a double bond in the DHS base. Newly synthesized ceramide is transported to the Golgi apparatus where it is converted to sphingomyelin (SM) and glucosylceramide (GluCer). Ceramide transport to the Golgi is facilitated by CERT as well as vesicular transport . Transfer of GluCer from the cytoplasmic to the luminal side of the Golgi for the synthesis of complex glycosphingolipids (GSL) is facilitated by FAPP2 . SM and GSL are transported via vesicles from the Golgi to the plasma membrane. The recycling/degradation of higher order sphingolipids in the plasma membrane or lysosomal compartment also gives rise to ceramide, which can be further deacylated to yield sphingosine . Sphingosine and ceramide can be phosphorylated and de-phosphorylated by kinase and phosphatase activities, which exist in multiple compartments (see text for details). Sphingosine-1-phosphate (S1P) can be irreversibly degraded by S1P lyase located at the cytoplasmic side of the ER. Alternatively, S1P can be de-phosphorylated by specific phosphatases at the luminal side and converted back to ceramide for recycling (salvage pathway). The salvage pathway may also utilize sphingosine exiting directly from the lysosome. SM synthase activity resulting in ceramide-phosphoethanolamine (CPE) formation is found in the plasma membrane and ER.
